Causal activity model. Organism: Schizosaccharomyces pombe.

1. myo-inositol:proton symporter activity, enabled by itr2 [GO_REF:0000033, PMID 9560432]
   myo-inositol (located in extracellular region) => myo-inositol (located in cytosol) [GO_REF:0000033, PMID 9560432]
   occurs in: plasma membrane [GO_REF:0000024]
   part of: myo-inositol import across plasma membrane [GO_REF:0000033, PMID 9560432]
   provides input for step 2 (pis1 CDP-diacylglycerol-inositol 3-phosphatidyltransferase activity) [GO_REF:0000033, PMID 9560432]
2. CDP-diacylglycerol-inositol 3-phosphatidyltransferase activity, enabled by pis1 [PMID 1324908]
   CDP-diacylglycerol(2-) + myo-inositol (located in cytosol) => 1-phosphatidyl-1D-myo-inositol(1-) [PMID 1324908]
   occurs in: endoplasmic reticulum membrane [GO_REF:0000111]
   part of: phosphatidylinositol biosynthetic process [PMID 1324908]
3. activity of ypp1 [GO_REF:0000015]
   occurs in: plasma membrane [PMID 28784611]
   part of: phosphatidylinositol phosphate biosynthetic process [GO_REF:0000024]
   directly positively regulates (+) step 5 (stt4 1-phosphatidylinositol 4-kinase activity) [GO_REF:0000015]
4. protein-membrane adaptor activity, enabled by efr3 [GO_REF:0000024]
   occurs in: plasma membrane [PMID 28784611]
   directly positively regulates (+) step 5 (stt4 1-phosphatidylinositol 4-kinase activity) [GO_REF:0000024]
5. 1-phosphatidylinositol 4-kinase activity, enabled by stt4 [GO_REF:0000024]
   1-phosphatidyl-1D-myo-inositol(1-) => 1-phosphatidyl-1D-myo-inositol 4-phosphate(3-) [GO_REF:0000024, PMID 15249580]
   occurs in: plasma membrane [PMID 28784611]
   part of: phosphatidylinositol phosphate biosynthetic process [GO_REF:0000024]
6. 1-phosphatidylinositol-3-phosphate 4-kinase activity, enabled by its3 [PMID 15249580]
   1-phosphatidyl-1D-myo-inositol 4-phosphate(3-) => 1-phosphatidyl-1D-myo-inositol 4,5-bisphosphate(5-) (located in cytoplasmic side of plasma membrane) [PMID 15249580]
   occurs in: plasma membrane [PMID 10950958, PMID 33172987, PMID 39239853, PMID 9873063]
   part of: phosphatidylinositol phosphate biosynthetic process [PMID 15249580, PMID 29975157]
7. phosphatidylinositol-4,5-bisphosphate phospholipase C activity, enabled by plc1 [GO_REF:0000033]
   1-phosphatidyl-1D-myo-inositol 4,5-bisphosphate(5-) (located in cytoplasmic side of plasma membrane) => 1D-myo-inositol 1,4,5-trisphosphate(6-) (located in cytosol) [GO_REF:0000033]
   occurs in: cytosol [PMID 16823372]
   part of: inositol phosphate biosynthetic process [GO_REF:0000024]
8. inositol-1,4,5-trisphosphate 3-kinase activity, enabled by arg82 [GO_REF:0000033]
   input: 1D-myo-inositol 1,4,5-trisphosphate(6-) (located in cytosol)
   occurs in: cytosol [PMID 16823372]
   part of: inositol phosphate biosynthetic process [GO_REF:0000033]
   provides input for step 9 (ipk1 inositol-1,3,4,5,6-pentakisphosphate 2-kinase activity) [GO_REF:0000033]
9. inositol-1,3,4,5,6-pentakisphosphate 2-kinase activity, enabled by ipk1 [GO_REF:0000033, PMID 10960485]
   part of: inositol phosphate biosynthetic process [GO_REF:0000033, PMID 10960485]
   provides input for step 10 (kcs1 inositol hexakisphosphate kinase activity) [GO_REF:0000033, PMID 10960485]
10. inositol hexakisphosphate kinase activity, enabled by kcs1 [GO_REF:0000033]
   part of: inositol phosphate biosynthetic process [GO_REF:0000033]
   provides input for step 11 (asp1 inositol hexakisphosphate 1-kinase activity) [GO_REF:0000033]
11. inositol hexakisphosphate 1-kinase activity, enabled by asp1 [PMID 35536002]
   part of: inositol phosphate metabolic process [PMID 25254656]

Gene products: arg82, asp1, efr3, ipk1, itr2, its3, kcs1, pis1, plc1, stt4, ypp1

Model: phosphatidylinositol/phosphatidylinositol phosphate/ biosynthetic process (GO:0043647) (GO:0006661)
Need to add "inositol phosphate metabolic process" (GO:0043647) to everything after plc1
add major intermediates
reference https://www.pombase.org/reference/PMID:38133430